Clspn (MGI:MGI:2445153)
GO-CAM causal activity model. Organism: Mus musculus.

Annotated activities:
- Clspn has DNA secondary structure binding [GO_REF:0000008]
- Clspn acts causally upstream of or within DNA replication checkpoint signaling [GO_REF:0000008]
Other statements:
- Clspn (located in nucleus) [GO_REF:0000008]